Organism: Escherichia coli O157:H7 (strain EC4115 / EHEC)

Member: Lipoprotein signal peptidase, gene lspA (ECH74115_0029), UniProt B5YYB9, EC 3.4.23.36
  Release of signal peptides from bacterial membrane prolipoproteins. Hydrolyzes -Xaa-Yaa-Zaa-|-(S,diacylglyceryl)Cys-, in which Xaa is hydrophobic (preferably Leu), and Yaa (Ala or Ser) and Zaa (Gly or Ala) have small, neutral side chains.
  Location: Cell inner membrane; Multi-pass membrane protein
  Evidence for the pathway: by sequence model

Pathway: lipoprotein biosynthesis (signal peptide cleavage) (protein modification) in Escherichia coli O157:H7 (strain EC4115 / EHEC).
